Automatic matches of the figure's words to Homo sapiens gene names (unchecked): HSR, UBL5, ATF4, ATF6, EIF2A
Automatic matches of the figure's words to Mus musculus gene names (unchecked): Hsf1, Ubl5, Atf6, Eif2a

Caption: Stress-response mechanisms. The accumulation of protein aggregates in different cellular organelles activates organelle-specific stress-response mechanisms that modulate gene expression to support the restoration of proteostasis. (A) Heat exposure leads to the accumulation of aggregated proteins within the cytosol and to the activation of the heat-shock response (HSR). A cytosolic chaperone, a member of the HSP70 family, recognizes protein aggregates (A-I) and mediates the translocation of the transcription factor HSF-1 into the nucleus (A-II), where it trimerizes and regulates the expression of its target genes (A-III). The resulting transcripts migrate to the cytosol (A-IV) and the translated proteins, mostly chaperones (A-V), support proteostasis maintenance (A-VI). (B) A similar mechanism, known as the mitochondrial unfolded protein response (UPRmt), is caused by metabolic impairment such as oxidative stress or malfunction of the electron transport chain in mitochondria. Increased levels of protein aggregates are detected by the HSP70 chaperone, HSP-6 (B-I), which induces the migration of the transcription factor ATFS-1 into the nucleus (B-II). In the nucleus, ATFS-1 teams up with UBL-5 and the chromatin modulator DVE-1 to change the expression levels of its target genes (B-III). The resulting messenger RNA transcripts are exported into the cytosol (B-IV) where they are translated (B-V) and transported into mitochondria to restore proteostasis. (C) The ER has three canonical unfolded protein response mechanisms (UPRER) that are activated upon accumulation of aggregated proteins within the ER lumen. Similarly to the HSR and the UPRmt, a member of the HSP70 family named BiP identifies misfolded proteins and activates IRE-1 (C-I), which initiates a process of splicing and translation of the transcription factor XBP-1 (C-II). XBP-1 migrates to the nucleus (C-III) where it activates the expression of genes that encode for ER chaperones and components of the ER-associated protein degradation (ERAD) pathway. The protein aggregation-mediated ER stress further activates the kinase PERK, which has two key functions (C-V): it promotes the migration of ATF-4 into the nucleus (C-VI) where it regulates its target gene networks and phosphorylates eIF2α. The phosphorylation of eIF2α inhibits the translation of proteins that require the assistance of chaperones to fold properly, thereby easing the workload of the ER-resident proteostasis network. The third UPRER mechanism that is activated upon ER stress involves ER membrane-bound ATF-6 (C-VII), which is shuttled to the Golgi apparatus, where it is proteolytically cleaved (C-VIII) enabling shuttling into the nucleus (C-IX). In the nucleus, it enhances the expression of xbp-1 and additional target genes encoding ERAD components. The transcripts that are formed as a result of the activities of XBP-1, ATF-4, and ATF-6(N) are exported to the cytosol (C-X) and translated by the ribosome. The resulting ER-resident chaperones as well as ERAD components are transported into the ER to maintain proteostasis, either by refolding of aggregated proteins (C-XI) or proteasomal degradation of terminally misfolded proteins (C-XII).
Paper: Organismal Protein Homeostasis Mechanisms. Thorsten Hoppe, et al. Genetics. 2020 Aug;215(4):889-901. PMC7404231, F2
Pathway figure: Stress-response mechanisms
